MNXR158530: HMR 2484

Reaction: (8Z,11Z,14Z,17Z)-eicosatetraenoyl-CoA + H(+) + O2 + NADPH = (5Z,8Z,11Z,14Z,17Z)-eicosapentaenoyl-CoA + NADP(+) + 2 H2O
Mass and charge balanced.
Compounds:
- (8Z,11Z,14Z,17Z)-eicosatetraenoyl-CoA (MNXM1104574; chebi:74265), C41H62N7O17P3S, charge -4, SMILES CC/C=C\C/C=C\C/C=C\C/C=C\CCCCCCC(=O)SCCNC(=O)CCNC(=O)[C@H](O)C(C)(C)COP(=O)([O-])OP(=O)([O-])OC[C@H]1O[C@@H](N2C=NC3=C2N=CN=C3N)[C@H](O)[C@@H]1OP(=O)([O-])[O-]
- H(+) (MNXM1; mnx:PROTON), H, charge 1, SMILES [H+]
- O2 (MNXM735438; chebi:15379), O2, charge 0, SMILES O=O
- NADPH (MNXM738702; chebi:57783), C21H26N7O17P3, charge -4, SMILES NC(=O)C1=CN([C@@H]2O[C@H](COP(=O)([O-])OP(=O)([O-])OC[C@H]3O[C@@H](N4C=NC5=C4N=CN=C5N)[C@H](OP(=O)([O-])[O-])[C@@H]3O)[C@@H](O)[C@H]2O)C=CC1
- (5Z,8Z,11Z,14Z,17Z)-eicosapentaenoyl-CoA (MNXM1105681; chebi:73862), C41H60N7O17P3S, charge -4, SMILES CC/C=C\C/C=C\C/C=C\C/C=C\C/C=C\CCCC(=O)SCCNC(=O)CCNC(=O)[C@H](O)C(C)(C)COP(=O)([O-])OP(=O)([O-])OC[C@H]1O[C@@H](N2C=NC3=C2N=CN=C3N)[C@H](O)[C@@H]1OP(=O)([O-])[O-]
- NADP(+) (MNXM5; chebi:58349), C21H25N7O17P3, charge -3, SMILES NC(=O)C1=CC=C[N+]([C@@H]2O[C@H](COP(=O)([O-])OP(=O)([O-])OC[C@H]3O[C@@H](N4C=NC5=C4N=CN=C5N)[C@H](OP(=O)([O-])[O-])[C@@H]3O)[C@@H](O)[C@H]2O)=C1
- H2O (WATER; mnx:WATER), H2O, charge 0, SMILES [H]O[H]

The same reaction in each source database:
- BiGG HMR_2484 (HMR 2484): 2 H2O H2O + Nicotinamide adenine dinucleotide phosphate + Timnodonyl coenzyme A = H+ + Nicotinamide adenine dinucleotide phosphate - reduced + O2 O2 + Eicosatetranoyl coenzyme A
- VMH HMR_2484: O2 + h + Nicotinamide adenine dinucleotide phosphate - reduced + eicosatetranoyl coenzyme A => 2 Water + Nicotinamide adenine dinucleotide phosphate + timnodonyl coenzyme A
